# mmu-miR-1b-3p

Organism: Mus musculus
Source: miRTarBase
Content: experimentally tested microRNA to target interactions; genes are those of the organism named

Weak evidence from HITS-CLIP, PMID 21258322 (6):
Ctla2a, Dclre1c, Ddit4l, Mcmdc2, Phf14, Vmn1r58

Weak evidence from HITS-CLIP, PMID 23142080 (4):
Col4a1, Epb41l5, Slc6a2, Bean1
